# SIK3 (SIK family kinase 3)

Organism: Homo sapiens
Source: PhosphoSitePlus regulatory sites

Modified sites with a known effect (4):
- T221 phosphorylation: TPGQLLKtWCGSPPY | domain Pkinase | function: protein stabilization; molecular association, regulation; phosphorylation; enzymatic activity, induced | protein binding: 14-3-3 beta (induced) | PMID 22588126; 35413286; 37477881
- T469 phosphorylation: YLSMRRHtVGVADPR | function: molecular association, regulation | process: transcription, induced | protein binding: 14-3-3 beta (induced) | PMID 22588126; 26048985
- S551 phosphorylation: GPLGRRAsDGGANIQ | function: molecular association, regulation | process: transcription, induced | protein binding: 14-3-3 beta (induced) | PMID 22588126; 26048985
- S626 phosphorylation: FSPVRRFsDGAASIQ | function: molecular association, regulation | protein binding: 14-3-3 beta (induced) | PMID 22588126

Protein type: EC 2.7.11.1; KINASE; Kinase, protein; Motility/polarity/chemotaxis; Protein kinase, CAMK; Protein kinase, Ser/Thr (non-receptor)
UniProt: Q9Y2K2
